Phospholipid metabolism in Teredinibacter turnerae (strain ATCC 39867 / T7901)

Class: Lipid metabolism

Member: Phosphate acyltransferase, gene plsX (TERTU_1717), UniProt C5BU56, EC 2.3.1.274
  a fatty acyl-[ACP] + phosphate = an acyl phosphate + holo-[ACP] [RHEA:42292]
  Location: Cytoplasm
  Function: Catalyzes the reversible formation of acyl-phosphate (acyl-PO(4)) from acyl-[acyl-carrier-protein] (acyl-ACP). This enzyme utilizes acyl-ACP as fatty acyl donor, but not acyl-CoA.
  Evidence for the pathway: by sequence model
